SynGO synapse annotation of Rbmx
Organism: Rattus norvegicus
Type: Gene Ontology causal activity model
Rationale: Results: -Literal: "Western blots showed that, unlike classical synaptic markers such as SynGAP and Homer1, these hnRNPs were present but not enriched in PSD fractions (Fig. 5A). West- ern blots for postsynaptic (PSD95) and presynaptic (SV2) mark- ers confirmed that we had isolated an enriched PSD fraction (Fig. 5A). To confirm our SILAC results, we performed Western blots for several proteins in PSD fractions isolated from cultured cor- tical neurons stimulated with cLTP BDNF or inhibited with TTX (Fig. 5B). These immunoblots confirmed the SILAC pre- dicted results (Fig. 5B, arrows), showing that hnRNPs M, D, G, and A2/B1 accumulated in PSDs after cLTP BDNF treatment, while SynGAP and homer1 were decreased at PSDs in response to this stimulation (Fig. 5 B, C). No changes in abundance were de- tected for PSD95 or FMRP (FMRP was barely detectable in the PSD fraction; Fig. 5B,C). Using immunocytochemical analysis, we found that hnRNPs G, M, D, and A2/B1 were present in the nucleus (data not shown), as well as in neuronal dendrites and dendritic spines where they colocalized with PSD95 (Fig. 5D). Moreover, using image quantitation, we found that cLTP BDNF resulted in an increase in the colocalization of hnRNPs M, A2/B1, G, and D with PSD-95, which further confirmed our bio- chemical analysis and SILAC results (Fig. 5E).". Experimental description: Methods section: Cell cultures, neuronal stimulation. -Literal: "rats were euthanised using CO2 in compliance with..."
Gene products: Rbmx

Annotated activities:
1. activity of Rbmx [PMID 22238095]
   occurs in: postsynaptic density (part of glutamatergic synapse (part of hippocampal formation)) [PMID 22238095]